iCstrKCNa01FB23 (BioModels MODEL2304270005): Dioxin degradation
Organism: Corynebacterium striatum
2 reactions and 1 gene.

1. 2-oxopent-4-enoate hydratase, EC 4.2.1.80
   H2O + 2-Oxopent-4-enoate => 4-Hydroxy-2-oxopentanoate  (cytosol)
   Genes: WP_086890503
   Rhea 22580, 22581; KEGG R02601; MetaNetX MNXR69594

2. HOPNTAL3, EC 4.1.3.39
   4-Hydroxy-2-oxopentanoate => Acetaldehyde + Pyruvate  (cytosol)
   KEGG R00750; MetaNetX MNXR2997